MNXR120412: reaction in the MetaNetX namespace

Reaction: S-adenosyl-L-homocysteine (MNXM1102167) + 3 CO2 (MNXM13) + 2,4-Dihydroxy-3,6-dimethylbenzaldehyde (MNXM164253) + NADP(+) (MNXM5) + 4 CoA (MNXM727276) + H2O (WATER) = acetyl-CoA (MNXM1104266) + 3 malonyl-CoA (MNXM1106093) + S-adenosyl-L-methionine (MNXM1363767) + 3 H(+) (MNXM1) + NADPH (MNXM738702)
Mass and charge balanced.
Compounds:
- S-adenosyl-L-homocysteine (MNXM1102167; chebi:57856), C14H20N6O5S, charge 0, SMILES NC1=NC=NC2=C1N=CN2[C@@H]1O[C@H](CSCC[C@H]([NH3+])C(=O)[O-])[C@@H](O)[C@H]1O
- CO2 (MNXM13; chebi:16526), CO2, charge 0, SMILES O=C=O
- 2,4-Dihydroxy-3,6-dimethylbenzaldehyde (MNXM164253; chebi:226409), C9H10O3, charge 0, SMILES CC1=CC(O)=C(C)C(O)=C1C=O
- NADP(+) (MNXM5; chebi:58349), C21H25N7O17P3, charge -3, SMILES NC(=O)C1=CC=C[N+]([C@@H]2O[C@H](COP(=O)([O-])OP(=O)([O-])OC[C@H]3O[C@@H](N4C=NC5=C4N=CN=C5N)[C@H](OP(=O)([O-])[O-])[C@@H]3O)[C@@H](O)[C@H]2O)=C1
- CoA (MNXM727276; chebi:57287), C21H32N7O16P3S, charge -4, SMILES CC(C)(COP(=O)([O-])OP(=O)([O-])OC[C@H]1O[C@@H](N2C=NC3=C2N=CN=C3N)[C@H](O)[C@@H]1OP(=O)([O-])[O-])[C@@H](O)C(=O)NCCC(=O)NCCS
- H2O (WATER; mnx:WATER), H2O, charge 0, SMILES [H]O[H]
- acetyl-CoA (MNXM1104266; chebi:57288), C23H34N7O17P3S, charge -4, SMILES CC(=O)SCCNC(=O)CCNC(=O)[C@H](O)C(C)(C)COP(=O)([O-])OP(=O)([O-])OC[C@H]1O[C@@H](N2C=NC3=C2N=CN=C3N)[C@H](O)[C@@H]1OP(=O)([O-])[O-]
- malonyl-CoA (MNXM1106093; chebi:57384), C24H33N7O19P3S, charge -5, SMILES CC(C)(COP(=O)([O-])OP(=O)([O-])OC[C@H]1O[C@@H](N2C=NC3=C2N=CN=C3N)[C@H](O)[C@@H]1OP(=O)([O-])[O-])[C@@H](O)C(=O)NCCC(=O)NCCSC(=O)CC(=O)[O-]
- S-adenosyl-L-methionine (MNXM1363767; chebi:59789), C15H23N6O5S, charge 1, SMILES C[S+](CC[C@H]([NH3+])C(=O)[O-])C[C@H]1O[C@@H](N2C=NC3=C2N=CN=C3N)[C@H](O)[C@@H]1O
- H(+) (MNXM1; mnx:PROTON), H, charge 1, SMILES [H+]
- NADPH (MNXM738702; chebi:57783), C21H26N7O17P3, charge -4, SMILES NC(=O)C1=CN([C@@H]2O[C@H](COP(=O)([O-])OP(=O)([O-])OC[C@H]3O[C@@H](N4C=NC5=C4N=CN=C5N)[C@H](OP(=O)([O-])[O-])[C@@H]3O)[C@@H](O)[C@H]2O)C=CC1
EC numbers: 2.3.1

The same reaction in each source database:
- MetaCyc RXN-16825: S-adenosyl-L-methionine + acetyl-CoA + 3 malonyl-CoA + NADPH + 3 H+ => 3-methylorcinaldehyde + S-adenosyl-L-homocysteine + 4 coenzyme A + H2O + NADP+ + 3 CO2
- ModelSEED rxn42538: NADPH + S-Adenosyl-L-methionine + Acetyl-CoA + 3 H+ + 3 Malonyl-CoA = H2O + NADP + 4 CoA + 3 CO2 + S-Adenosyl-homocysteine + 3-methylorcinaldehyde
